Organism: Escherichia coli K-12 MG1655
General function: peptidoglycan metabolic process
Specific function: Plays a critical role in the metabolism of the essential lipid carrier used for cell wall synthesis.

## Gene Ontology
Function: cell wall organization; Gram-negative-bacterium-type cell wall biogenesis; integral component of membrane; peptidoglycan metabolic process; plasma membrane

Protein: Envelope biogenesis factor ElyC (elyC, b0920, UniProt P0AB01)